EC 3.1.26.5: ribonuclease P (BRENDA) (part 11 of 16)
Reaction: endonucleolytic cleavage of RNA, removing 5'-extranucleotides from tRNA precursor

Variants (continued):
- A333C (no effect on activity of M1 RNA on wild-type Escherichia coli SuIII tRNATyr precursor); Escherichia coli [Baer 1988]
- A334U (much lower activity on activity of M1 RNA on wild-type Escherichia coli SuIII tRNATyr precursor); Escherichia coli [Baer 1988]
- A347C/C348U/C353G/C354GC355AG356U (M1-C2, is derived from M1-C1 by introducing several point mutations at the catalytic P4 domain. Is catalytically inactive); synthetic construct [Bai 2010]
- C344A (site-directed mutagenesis, the mutant shows a 19% reduced zinc level compared to the wild-type enzyme); Arabidopsis thaliana [Gobert 2013]
- C347A (site-directed mutagenesis, the mutant shows a 29% reduced zinc level compared to the wild-type enzyme); Arabidopsis thaliana [Gobert 2013]
- C565A (site-directed mutagenesis, the mutant shows a 75% reduced zinc level compared to the wild-type enzyme); Arabidopsis thaliana [Gobert 2013]
- C56A (site-directed mutagenesis, the mutant shows no enzyme activity); Arabidopsis thaliana [Gobert 2013]
- C56G (site-directed mutagenesis, the mutant shows no enzyme activity); Arabidopsis thaliana [Gobert 2013]
- C57A (site-directed mutagenesis, the mutant shows 90% of wild-type enzyme activity); Arabidopsis thaliana [Gobert 2013]
- C57C (site-directed mutagenesis, the mutant shows 10% of wild-type enzyme activity); Arabidopsis thaliana [Gobert 2013]
- C68S/C71S (mutant enzyme exhibits little enzymatic activity, mutation in ribonuclease P protein Ph1601p); Pyrococcus horikoshii [Kakuta 2005]
- C71V (the single-Cys substitutions are introduced into a Cys-less Pfu L7Ae template C71V (i.e. RNA-binding protein L7Ae, subunit of archaeal RNase P). The native C71, which is partly buried, is mutated to Val to preserve the native fold and hydrophobic core of the protein. The C71V parental reference is more active than the wild type enzyme); Pyrococcus furiosus [Lai 2014]
- C97S/C100S (mutant enzyme exhibits little enzymatic activity, mutation in ribonuclease P protein Ph1601p); Pyrococcus horikoshii [Kakuta 2005]
- D138A (inactive mutant enzyme); Aquifex aeolicus [Nickel 2017]
- D142A (inactive mutant enzyme); Aquifex aeolicus [Nickel 2017]
- D144A (the mutant enzyme is completely active); Aquifex aeolicus [Nickel 2017]
- D160A (inactive mutant enzyme); Aquifex aeolicus [Nickel 2017]
- D180A (site-directed mutagenesis, activity of the holoenzyme reconstituted with the recombinant mutant protein subunit Ph1877p is unaltered compared to holoenzyme reconstituted with recombinant wild-type Ph1877p); Pyrococcus horikoshii [Takagi 2004]
- D399A (mutation significantly reduces activity. No product formation is observed after a 30-min incubation under standard STO assay conditions (1 mM MgCl2). No increase in activity, when Mg2+ concentration increases from 1 mM to 20 mM); Arabidopsis thaliana [Howard 2015]
- D474A (mutation significantly reduces activity. No product formation is observed after a 30-min incubation under standard STO assay conditions (1 mM MgCl2). Activity increases significantly at the 20 mM Mg2+ compared to 1 mM Mg2+); Arabidopsis thaliana [Howard 2015]
- D474A/D475A (site-directed mutagenesis, the mutant shows 3,3% reduction of the zinc level compared to the wild-type enzyme); Arabidopsis thaliana [Gobert 2013]
- D475A (mutation significantly reduces activity. No product formation is observed after a 30-min incubation under standard STO assay conditions (1 mM MgCl2). Activity increases significantly at the 20 mM Mg2+ compared to 1 mM Mg2+); Arabidopsis thaliana [Howard 2015]
- D493A (mutation significantly reduces activity. No product formation is observed after a 30-min incubation under standard STO assay conditions (1 mM MgCl2). No increase in activity, when Mg2+ concentration increases from 1 mM to 20 mM); Arabidopsis thaliana [Howard 2015]
- D98A (site-directed mutagenesis, activity of the holoenzyme reconstituted with the recombinant mutant protein subunit Ph1877p is unaltered compared to holoenzyme reconstituted with recombinant wild-type Ph1877p); Pyrococcus horikoshii [Takagi 2004]
- DELTAM1-R31 (RNase P reconstituted with mutant protein Ph1771p has 15% reduced activity compared to that of the reconstituted RNase P with wild-type Ph1771p); Pyrococcus horikoshii [Numata 2004]
- E40C (site-directed mutagenesis, comparison of metal effects on enzyme-substrate complex formation with the wild-type enzyme); Bacillus subtilis [Hsieh 2010]
- E47A (mutant shows activity similar to the wild type enzyme); Pyrococcus horikoshii [Honda 2008]
- E73A (mutant shows reduced activity compared to the wild type enzyme); Pyrococcus horikoshii [Honda 2008]
- F16A (affinity of RNase P for A(-4) pre-tRNA is decreased more than 10fold); Bacillus subtilis [Koutmou 2010a]
- F16C (increases the affinity for G(-4) pre-tRNA by at least 25fold); Bacillus subtilis [Koutmou 2010a]
- F17A (site-directed mutagenesis of the protein part, the mutant shows 95% reduced activity compared to the wild-type enzyme); Thermotoga maritima [Reiter 2012]
- F17A/U52C (site-directed mutagenesis of the protein part (F17A) and the RNA part (U52C), the mutant shows over 99% reduced activity compared to the wild-type enzyme); Thermotoga maritima [Reiter 2012]
- F20A (decrease in the affinity of A(-4) pre-tRNA compared to that of G(-4) pre-tRNA, causing the A(-4)/G(-4) selectivity ratio to decrease to less than 1. Mutations in the central cleft of P protein alters the observed cleavage rate constant by less than 2fold); Bacillus subtilis [Koutmou 2010a]
- F21A (site-directed mutagenesis of the protein part, the mutant shows 80% reduced activity compared to the wild-type enzyme); Thermotoga maritima [Reiter 2012]
- F95A (mutant shows reduced activity compared to the wild type enzyme); Pyrococcus horikoshii [Honda 2008]
- G18A (site-directed mutagenesis, the mutant shows 15% of wild-type enzyme activity); Arabidopsis thaliana [Gobert 2013]
- G18C (site-directed mutagenesis, the mutant shows 10% of wild-type enzyme activity); Arabidopsis thaliana [Gobert 2013]
- G190U/A258C (functional ribozyme M1-C1, the 3'-terminus of an engineered M1GS ribozyme, V57, covalently linked with a guide sequence of 18 nucleotides that is complementary to the targeted mRNA sequence, which yields efficient cleavage); synthetic construct [Bai 2010]
- G19A (site-directed mutagenesis, the mutant shows 85% of wild-type enzyme activity); Arabidopsis thaliana [Gobert 2013]
- G19C (site-directed mutagenesis, the mutant shows 90% of wild-type enzyme activity); Arabidopsis thaliana [Gobert 2013]
- G224A/G225A (ribozymes carrying the mutation at the catalytic RNA exhibit at least 10times higher cleavage efficiency than the wild-type enzyme); Escherichia coli [Kilani 2000]
- H114A (site-directed mutagenesis, activity of the holoenzyme reconstituted with the recombinant mutant protein subunit Ph1877p is unaltered compared to holoenzyme reconstituted with recombinant wild-type Ph1877p); Pyrococcus horikoshii [Takagi 2004]
- H548A (site-directed mutagenesis, the mutant shows a 60% reduced zinc level compared to the wild-type enzyme); Arabidopsis thaliana [Gobert 2013]
- H67A (spectrum of mutant is moderately altered at 37°C, indicative of subtle structural changes arising due to the mutation. The H67A protein shows significant loss in secondary structure at 45°C, which further enhances at 55°C. The loss of structure with increase in temperature is relatively less in the case of wild-type and H67N proteins. kcat/Km-value is 1.9fold lower than the value for the wild-type enzyme); Mycobacterium tuberculosis [Singh 2016]
- H67N (spectrum of mutant is moderately altered at 37°C, indicative of subtle structural changes arising due to the mutation. The H67A protein shows significant loss in secondary structure at 45°C, which further enhances at 55°C. The loss of structure with increase in temperature is relatively less in the case of wild-type and H67N proteins. kcat/Km-value is 1.4fold lower than the value for the wild-type enzyme); Mycobacterium tuberculosis [Singh 2016]
- K121A (mutant shows activity similar to the wild type enzyme); Pyrococcus horikoshii [Honda 2008]
- K122A (mutant shows activity similar to the wild type enzyme); Pyrococcus horikoshii [Honda 2008]
- K123A (site-directed mutagenesis, reconstitution of the holoenzyme with the recombinant mutant protein subunit Ph1877p results in reduced activity compared to holoenzyme reconstituted with recombinant wild-type Ph1877p); Pyrococcus horikoshii [Takagi 2004]
- K158A (site-directed mutagenesis, activity of the holoenzyme reconstituted with the recombinant mutant protein subunit Ph1877p is unaltered compared to holoenzyme reconstituted with recombinant wild-type Ph1877p); Pyrococcus horikoshii [Takagi 2004]
- K196A (site-directed mutagenesis, reconstitution of the holoenzyme with the recombinant mutant protein subunit Ph1877p results in reduced activity compared to holoenzyme reconstituted with recombinant wild-type Ph1877p); Pyrococcus horikoshii [Takagi 2004]
- K42A (site-directed mutagenesis, activity of the holoenzyme reconstituted with the recombinant mutant protein subunit Ph1877p is unaltered compared to holoenzyme reconstituted with recombinant wild-type Ph1877p); Pyrococcus horikoshii [Takagi 2004]
- K42C (mutation does not affect activity. The single-Cys substitution is introduced into a Cys-less Pfu L7Ae template C71V (i.e. RNA-binding protein L7Ae, subunit of archaeal RNase P). The native C71, which is partly buried, is mutated to Val to preserve the native fold and hydrophobic core of the protein); Pyrococcus furiosus [Lai 2014]
- K51A (site-directed mutagenesis of the protein part, the mutant shows 60% reduced activity compared to the wild-type enzyme); Thermotoga maritima [Reiter 2012]
- K53A (site-directed mutagenesis of the protein part, the mutant shows 80% reduced activity compared to the wild-type enzyme); Thermotoga maritima [Reiter 2012]
- K56A (site-directed mutagenesis of the protein part, the mutant shows 10% increased activity compared to the wild-type enzyme); Thermotoga maritima [Reiter 2012]
- K62A (site-directed mutagenesis of the protein part, the mutant shows unaltered activity compared to the wild-type enzyme); Thermotoga maritima [Reiter 2012]
- K64A (affinity of RNase P for A(-4) pre-tRNA is decreased); Bacillus subtilis [Koutmou 2010a]
- K64C (site-directed mutagenesis of an RNR motif residue, the mutant shows altered binding affinity for the substrate and between its components compared to the wild-type enzyme); Bacillus subtilis [Koutmou 2011]
- K64C (site-directed mutagenesis of the RNR motif of P protein subunit, the mutant shows unaltered RNA binding kinetics compared to the wild-type enzyme); Bacillus subtilis [Koutmou 2011]
- K90A (mutant shows strongly reduced activity compared to the wild type enzyme); Pyrococcus horikoshii [Honda 2008]
- K90A (site-directed mutagenesis of the protein part, the mutant shows 70% reduced activity compared to the wild-type enzyme); Thermotoga maritima [Reiter 2012]
- N32A/E33A/K36A (mutant protein L7Ae displays only 4% of the activity observed with the wild-type protein L7Ae); Methanococcus maripaludis [Cho 2010]
- N61A (affinity of RNase P for A(-4) pre-tRNA is decreased); Bacillus subtilis [Koutmou 2010a]
- R105A (mutation in ribonuclease P protein Ph1601p, mutation causes a significant reduction of the reconstituted RNase P activity as compared with that reconstituted by wild-type Ph1601p); Pyrococcus horikoshii [Kakuta 2005]
- R107A (site-directed mutagenesis, reconstitution of the holoenzyme with the recombinant mutant protein subunit Ph1877p results in reduced activity compared to holoenzyme reconstituted with recombinant wild-type Ph1877p); Pyrococcus horikoshii [Takagi 2004]
- R115A (mutant shows reduced activity compared to the wild type enzyme); Pyrococcus horikoshii [Honda 2008]
- R14A (site-directed mutagenesis of the protein part, the mutant shows 60% reduced activity compared to the wild-type enzyme); Thermotoga maritima [Reiter 2012]
- R15A (site-directed mutagenesis of the protein part, the mutant shows 70% reduced activity compared to the wild-type enzyme); Thermotoga maritima [Reiter 2012]
- R176A (site-directed mutagenesis, reconstitution of the holoenzyme with the recombinant mutant protein subunit Ph1877p results in 78% reduced activity compared to holoenzyme reconstituted with recombinant wild-type Ph1877p); Pyrococcus horikoshii [Takagi 2004]
- R233K (temperature-sensitive POP1 mutant); Saccharomyces cerevisiae [Coughlin 2008]
- R46C (mutation results in 28% decrease in activity. The single-Cys substitution is introduced into a Cys-less Pfu L7Ae template C71V (i.e. RNA-binding protein L7Ae, subunit of archaeal RNase P). The native C71, which is partly buried, is mutated to Val to preserve the native fold and hydrophobic core of the protein); Pyrococcus furiosus [Lai 2014]
- R52A (site-directed mutagenesis of the protein part, the mutant shows 60% reduced activity compared to the wild-type enzyme); Thermotoga maritima [Reiter 2012]
- R59A (site-directed mutagenesis of the protein part, the mutant shows 20% increased activity compared to the wild-type enzyme); Thermotoga maritima [Reiter 2012]
- R60A (decrease in the affinity of A(-4) pre-tRNA compared to that of G(-4) pre-tRNA, causing the A(-4)/G(-4) selectivity ratio to decrease to less than 1); Bacillus subtilis [Koutmou 2010a]
- R60A (site-directed mutagenesis of an RNR motif residue, the mutant shows altered binding affinity for the substrate and between its components compared to the wild-type enzyme); Bacillus subtilis [Koutmou 2011]
- R60A (site-directed mutagenesis of the RNR motif of P protein subunit, the mutant shows unaltered RNA binding kinetics compared to the wild-type enzyme); Bacillus subtilis [Koutmou 2011]
- R60A (site-directed mutagenesis of the protein part, the mutant shows 30% reduced activity compared to the wild-type enzyme); Thermotoga maritima [Reiter 2012]
- R626L/P628K (temperature-sensitive POP1 mutant); Saccharomyces cerevisiae [Coughlin 2008]
- R62A (site-directed mutagenesis of an RNR motif residue, the mutant shows altered binding affinity for the substrate and between its components compared to the wild-type enzyme); Bacillus subtilis [Koutmou 2011]
- R62A (site-directed mutagenesis of the RNR motif of P protein subunit, the mutant shows unaltered RNA binding kinetics compared to the wild-type enzyme); Bacillus subtilis [Koutmou 2011]
- R65A (affinity of RNase P for A(-4) pre-tRNA is decreased more than 10fold); Bacillus subtilis [Koutmou 2010a]
- R65A (site-directed mutagenesis of an RNR motif residue, the mutant shows altered binding affinity for the substrate and between its components compared to the wild-type enzyme); Bacillus subtilis [Koutmou 2011]
- R65A (site-directed mutagenesis of the RNR motif of P protein subunit, the mutant shows unaltered RNA binding kinetics compared to the wild-type enzyme); Bacillus subtilis [Koutmou 2011]
- R65A (site-directed mutagenesis of the protein part, the mutant shows 50% increased activity compared to the wild-type enzyme); Thermotoga maritima [Reiter 2012]
- R65C (site-directed mutagenesis of an RNR motif residue, the mutant shows altered binding affinity for the substrate and between its components compared to the wild-type enzyme); Bacillus subtilis [Koutmou 2011]
- R65C (site-directed mutagenesis of the RNR motif of P protein subunit, the mutant shows unaltered RNA binding kinetics compared to the wild-type enzyme); Bacillus subtilis [Koutmou 2011]
- R68A (site-directed mutagenesis of an RNR motif residue, the mutant shows altered binding affinity for the substrate and between its components compared to the wild-type enzyme); Bacillus subtilis [Koutmou 2011]
- R68A (site-directed mutagenesis of the RNR motif of P protein subunit, the mutant shows unaltered RNA binding kinetics compared to the wild-type enzyme); Bacillus subtilis [Koutmou 2011]
- R68A (site-directed mutagenesis, reconstitution of the holoenzyme with the recombinant mutant protein subunit Ph1877p results in slightly reduced activity compared to holoenzyme reconstituted with recombinant wild-type Ph1877p); Pyrococcus horikoshii [Takagi 2004]
- R68C (site-directed mutagenesis of an RNR motif residue, the mutant shows altered binding affinity for the substrate and between its components compared to the wild-type enzyme); Bacillus subtilis [Koutmou 2011]
- R68C (site-directed mutagenesis of the RNR motif of P protein subunit, the mutant shows unaltered RNA binding kinetics compared to the wild-type enzyme); Bacillus subtilis [Koutmou 2011]
- R75A (mutant shows reduced activity compared to the wild type enzyme); Pyrococcus horikoshii [Honda 2008]
- R87A (site-directed mutagenesis, activity of the holoenzyme reconstituted with the recombinant mutant protein subunit Ph1877p is unaltered compared to holoenzyme reconstituted with recombinant wild-type Ph1877p); Pyrococcus horikoshii [Takagi 2004]
- R89A (site-directed mutagenesis of the protein part, the mutant shows 94% reduced activity compared to the wild-type enzyme); Thermotoga maritima [Reiter 2012]
- R89A/U52C (site-directed mutagenesis of the protein part (R89A) and the RNA part (U52C), the mutant shows over 99% reduced activity compared to the wild-type enzyme); Thermotoga maritima [Reiter 2012]
- R90A (site-directed mutagenesis, reconstitution of the holoenzyme with the recombinant mutant protein subunit Ph1877p results in reduced activity compared to holoenzyme reconstituted with recombinant wild-type Ph1877p); Pyrococcus horikoshii [Takagi 2004]
- U52C (site-directed mutagenesis of the RNA part, the mutant shows 92% reduced activity compared to the wild-type enzyme); Thermotoga maritima [Reiter 2012]
- V95C (mutation results in 6% decrease in activity. The single-Cys substitution is introduced into a Cys-less Pfu L7Ae template C71V (i.e. RNA-binding protein L7Ae, subunit of archaeal RNase P). The native C71, which is partly buried, is mutated to Val to preserve the native fold and hydrophobic core of the protein); Pyrococcus furiosus [Lai 2014]
- Y113C (site-directed mutagenesis, comparison of metal effects on enzyme-substrate complex formation with the wild-type enzyme); Bacillus subtilis [Hsieh 2010]
- Y34A (decrease in the affinity of A(-4) pre-tRNA compared to that of G(-4) pre-tRNA, causing the A(-4)/G(-4) selectivity ratio to decrease to less than 1. Mutations in the central cleft of P protein alters the observed cleavage rate constant by less than 2fold); Bacillus subtilis [Koutmou 2010a]
- Y34F (decreases A(-4) pre-tRNA binding affinity, although to a smaller extent than mutant Y34A. Binds A(-4) and P(-4) pre-tRNAs with comparable affinities. Mutations in the central cleft of P protein alters the observed cleavage rate constant by less than 2fold); Bacillus subtilis [Koutmou 2010a]

Subunits:
- Bacterial RNase P is composed of one RNA (PRNA, ca. 400 nucleotides [nt]) and one small protein subunit (P protein, ca. 120 amino acids); Bacillus subtilis [Niranjanakumari 2007]
- Nuclear RNase P contains one RNA subunit, RPR1 RNA, and nine protein subunits: Pop1p, Pop3p, Pop4p, Pop5p, Pop6p, Pop7p, Pop8p, Rpp1p, and Rpr2p; Saccharomyces cerevisiae [Xiao 2006]
- RNA and protein subunits from one species can complement subunits from the other species in reconstitution experiments; Bacillus subtilis, Escherichia coli [Guerrier-Takada 1983]
- RNase P RNA solution structure determination using small angle X-ray scattering and selective 29-hydroxyl acylation analyzed by primer extension, SHAPE, analysis, generation of all-atom RNA models, overview; Escherichia coli, Geobacillus stearothermophilus, Agrobacterium tumefaciens [Kazantsev 2011]
- RNase P consists of a catalytic RNase P RNA (PhopRNA) and five protein cofactors designated PhoPop5, PhoRpp21, PhoRpp29, PhoRpp30, and PhoRpp38. A heterotetramer composed of PhoPop5 and PhoRpp30 bridges helices P3 and P16 in the PhopRNA C-domain, thereby probably stabilizing a double-stranded RNA structure (helix P4) containing catalytic Mg2+ ions, while a heterodimer of PhoRpp21 and PhoRpp29 locates on a single-stranded loop connecting helices P11 and P12 in the specificity domain (S-domain) in PhopRNA, probably forming an appropriate conformation of the precursor tRNA (pre-tRNA) binding site. The fifth protein PhoRpp38 binds each kink-turn motif in helices P12.1, P12.2, and P16 in PhopRNA; Pyrococcus horikoshii [Gao 2017]
- RNase P contains an essential RNase P RNA and RNase P protein; Pyrococcus furiosus [Tsai 2006]
- RNase P has nine essential protein components (Pop1, Pop3, Pop4, Pop5, Pop6, Pop7, Pop8, Rpp1 and Rpr2); Saccharomyces cerevisiae [Perederina 2007]
- active holoenzymes can be reconstituted from the Thermotoga aquaticus and the Thermotoga maritima RNAs and the protein component of RNase P from Escherichia coli; Thermus aquaticus, Escherichia coli, Thermotoga maritima [Brown 1993]
- archaeal RNase P comprises a catalytic RNase P RNA, RPR, and at least four protein cofactors, RPPs, which function as two binary complexes, POP5/RPP30 and RPP21/RPP29; Pyrococcus furiosus [Sinapah 2011]
- autoantigenic properties of the protein subunits Rpp38 and Rpp30 of catalytically active complexes of human ribonuclease P; Homo sapiens [Jarrous 1998]
- construction of a 3-D model of Pyrococcus horikoshii RNase P on the basis of crystallographic data. In the resulting 3-D structure, interactions of alpha-helices in proteins with double-stranded RNA structures appear to play an important role in stabilization of an appropriate PhopRNA conformation. Comparison of the resulting 3-D model with the crystal structure of the bacterial RNase P suggests that RNA-RNA interactions in bacterial RNase P are replaced by protein-RNA interactions in archaeal RNase P; Pyrococcus horikoshii [Gao 2017]
- enzyme folding and function are dependent on divalent metal cations, clustered interactions, e.g. with the helix P4 of the enzymes' RNA part, secondary structure of the RNA moiety, overview; Escherichia coli [Christian 2002a]
- enzyme is a ribonucleoprotein consisting of multiple protein components and a single RNA species; Saccharomyces cerevisiae [Thomas 2000b]
- enzyme is composed of 1 RNA subunit of 350-450 nucleotides and 1 protein subunit of about 120 amino acids, the RNA subunit is divided into the specificity and the catalytic domain, i.e. S domain, comprising nucleotides 86-239, and C domain, comprising the rest of the molecule, overall and secondary structure, modeling; Bacillus subtilis [Krasilnikov 2003]
- enzyme is composed of a large RNA subunit of about 400 nucleotides and a smaller protein subunit; Escherichia coli [Zahler 2003]
- enzyme is composed of a large RNA subunit of about 400 nucleotides, and a small protein subunit of about 100 amino acids, global structure of the enzyme-substrate complex; Bacillus subtilis [Harris 2003]
- enzyme is composed of a large RNA subunit of about 400 nucleotides, and a small protein subunit of about 100 amino acids, global structure of the enzyme-substrate complex, secondary structure of the enzyme RNA subunit; Escherichia coli [Harris 2003]
- enzyme secondary structure and tertiary interactions, overview; Bacillus subtilis, Escherichia coli, Aquifex aeolicus [Goessringer 2012]
- enzyme secondary structure, domain organization and tertiary structure, modeling, overview; Escherichia coli [Christian 2002b]
- in bacteria, RNase P is composed of a catalytic RNA, PRNA, and a protein subunit, P protein, necessary for function in vivo. The P protein enhances pre-tRNA affinity, selectivity, and cleavage efficiency, as well as modulates the cation requirement for RNase P function. Two residues, R60 and R62, in the most highly conserved region of the P protein, the RNR motif, R60-R68, stabilize PRNA complexes with both P protein and pre-tRNA. The RNR motif enhances a metal-stabilized conformational change in RNase P that accompanies substrate binding and is essential for efficient catalysis. Stabilization of this conformational change contributes to both the decreased metal requirement and the enhanced substrate recognition of the RNase P holoenzyme, illuminating the role of the most highly conserved region of P protein in the RNase P reaction pathway; Bacillus subtilis [Koutmou 2011]
- m1 RNA, the catalytic RNA subunit of RNase P is present in two main conformational states, one being characteristic of free RNase P and one of an RNase P-tRNA complex. The C5 protein subunit does not induce the major structural changes; Escherichia coli [Lindell 2005]
- modeling of RNase P holoenzyme assembly, both the mitochondrial and nuclear enzyme complexes are composed of at least 10 protein subunits and 1 RNA subunit H1, overview; Homo sapiens [Jarrous 2002]
- primary and secondary structure of the ribozymal RNA, catalytic domain and specificity domain, structure of the ribozyme plays an important role in catalysis, overview; Bacillus subtilis, Escherichia coli [Kurz 2000]
- protein Ph1877p is one of the essential protein components of the ribozyme and forms a TIM barrel structure consisting of 10 alpha-helices and 7 beta-strands, the protein shows a cluster of positively charged amino acid residues on the molecule surface; Pyrococcus horikoshii [Takagi 2004]
- protein component influences holoenzyme dimer formation. Protein component does not stabilize the global structure of RNase P RNA. Differences between the two types of holoenzymes of Escherichia coli and Bacillus subtilis reside primarily in the RNA and not the protein components of each; Bacillus subtilis [Buck 2005]
- protein stabilizes the global structure of RNase P RNA and influences holoenzyme dimer formation. Differences between the two types of holoenzymes of Escherichia coli and Bacillus subtilis reside primarily in the RNA and not the protein components of each; Escherichia coli [Buck 2005]
- protein subunit structure, the enzyme folds as an alpha-beta sandwich and has the overall topology of alpha(beta)3alphabetaalpha, overview; Staphylococcus aureus [Christian 2002b]
- protein subunit structure, the enzyme folds as an alpha-beta sandwich and has the overall topology of alpha(beta)3alphabetaalpha, tertiary structure, overview; Bacillus subtilis [Christian 2002b]
- ribonuclease P is composed of a catalytically active RNA (PRNA) and a small protein (P protein) subunit; Bacillus subtilis [Hsieh 2010]
- ribozyme structure; Bacillus subtilis, Escherichia coli [Gopalan 2002]
- structure homology modelling of the enzyme's PRORP domain with bound pre-tRNACys from Escherichia coli, overview; Arabidopsis thaliana [Gobert 2013]
- subunit composition for RNase P: 1 RNA subunit RPM1 plus at least 1 protein subunit Rpm2p for the mitochondrial ribozyme, 9 protein components for the nuclear enzyme form, namely Pop1p, Pop3p-Pop8p, Rpp1p, and Rpr2p, secondary structure of nuclear enzyme RNA, subunit composition for RNase MRP: 1 RNA subunit NME1 plus 9 protein components for the nuclear enzyme form, namely Pop1p, Pop3p-Pop7p, Pop, Rpp1p, and SNM1, overview, Pop7p is also known as Rpp2p; Saccharomyces cerevisiae [Xiao 2001]
- subunit composition, 1 essential RNA subunit; Cyanophora paradoxa [Xiao 2002]
- subunit composition, 1 large RNA subunit plus 1 small protein subunit contributing to about 10% of the mass of the holoenzyme; Bacillus subtilis, Escherichia coli [Xiao 2002]
- subunit composition, at least 4 protein subunits namely MTH11, MTH687, MTH688, and MTH1618; Methanothermobacter thermautotrophicus [Xiao 2002]
- subunit composition, secondary structure of the enzyme RNA moiety; Methanothermobacter thermautotrophicus, Methanocaldococcus jannaschii [Andrews 2001]
- subunit interactions, subunit composition for RNase P: 1 RNA subunit RPM1 plus at least 1 protein subunit Rpm2p for the mitochondrial ribozyme, 9 protein components for the nuclear enzyme form, namely Pop1p, Pop3p-Pop8p, Rpp1p, and Rpr2p, secondary structure of nuclear enzyme RNA, subunit composition for RNase MRP: 1 RNA subunit NME1 plus 9 protein components for the nuclear enzyme form, namely Pop1p, Pop3p-Pop7p, Pop, Rpp1p, and SNM1, overview, Pop7p is also known as Rpp2p, structure-function relationship of the RNA subunit; Saccharomyces cerevisiae [Xiao 2002]
- the enzyme consists of a catalytic RNA component and nine essential proteins, RNA-protein UV crosslinking studies for structure analysis, comparison to yeast RNase MRP, overview. 3D Mapping of RNA-protein interactions; Saccharomyces cerevisiae [Khanova 2012]
- the enzyme contains an extremely large RNase P RNA subunit, about 1100 nt long; [Candida] glabrata [Kachouri 2005]

References:
[Guerrier-Takada 1983] Guerrier-Takada, C.; Gardiner, K.; Marsh, T.; Pace, N.; Altman, S. The RNA moiety of ribonuclease P is the catalytic subunit of the enzyme (1983), Cell, 35, 849-857.
[Brown 1993] Brown, J.W.; Haas, E.S.; Pace, N.R. Characterization of ribonuclease P RNAs from thermophilic bacteria (1993), Nucleic Acids Res., 21, 671-679.
[Kilani 2000] Kilani, A.F.; Trang, P.; Jo, S.; Hsu, A.; Kim, J.; Nepomuceno, E.; Liou, K.; Liu, F. RNase P ribozymes selected in vitro to cleave a viral mRNA effectively inhibit its expression in cell culture (2000), J. Biol. Chem., 275, 10611-10622.
[Jarrous 1998] Jarrous, N.; Eder, P.S.; Guerrier-Takada, C.; Hoog, C.; Altman,S. Autoantigenic properties of some protein subunits of catalytically active complexes of human ribonuclease P (1998), RNA, 4, 407-417.
[Baer 1988] Baer, M.F.; Reilly, R.M.; McCorkle, G.M.; Hai, T.Y.; Altman, S.; RajBhandary, U.L. The recognition by RNaseP of precursor tRNAs (1988), J. Biol. Chem., 263, 2344-2351.
[Xiao 2002] Xiao, S.; Scott, F.; Fierke, C.A.; Engelke, D.R. Eukaryotic ribonuclease P: a plurality of ribonucleoprotein enzymes (2002), Annu. Rev. Biochem., 71, 165-189.
[Takagi 2004] Takagi, H.; Watanabe, M.; Kakuta, Y.; Kamachi, R.; Numata, T.; Tanaka, I.; Kimura, M. Crystal structure of the ribonuclease P protein Ph1877p from hyperthermophilic archaeon Pyrococcus horikoshii OT3 (2004), Biochem. Biophys. Res. Commun., 319, 787-794.
[Andrews 2001] Andrews, A.J.; Hall, T.A.; Brown, J.W. Characterization of RNase P holoenzymes from Methanococcus jannaschii and Methanothermobacter thermoautotrophicus (2001), Biol. Chem., 382, 1171-1177.
[Kurz 2000] Kurz, J.C.; Fierke, C.A. Ribonuclease P: a ribonucleoprotein enzyme (2000), Curr. Opin. Chem. Biol., 4, 553-558.
[Harris 2003] Harris, M.E.; Christian, E.L. Recent insights into the structure and function of the ribonucleoprotein enzyme ribonuclease P (2003), Curr. Opin. Struct. Biol., 13, 325-333.
[Christian 2002a] Christian, E.L.; Kaye, N.M.; Harris, M.E. Evidence for a polynuclear metal ion binding site in the catalytic domain of ribonuclease P RNA (2002), EMBO J., 21, 2253-2262.
[Gopalan 2002] Gopalan, V.; Vioque, A.; Altman, S. RNase P: variations and uses (2002), J. Biol. Chem., 277, 6759-6762.
[Xiao 2001] Xiao, S.; Houser-Scott, F.; Engelke, D.R. Eukaryotic ribonuclease P: increased complexity to cope with the nuclear pre-tRNA pathway (2001), J. Cell. Physiol., 187, 11-20.
[Christian 2002b] Christian, E.L.; Zahler, N.H.; Kaye, N.M.; Harris, M.E. Analysis of substrate recognition by the ribonucleoprotein endonuclease RNase P (2002), Methods, 28, 307-322.
[Krasilnikov 2003] Krasilnikov, A.S.; Yang, X.; Pan, T.; Mondragon, A. Crystal structure of the specificity domain of ribonuclease P (2003), Nature, 421, 760-764.
[Thomas 2000b] Thomas, B.C.; Chamberlain, J.; Engelke, D.R.; Gegenheimer, P. Evidence for an RNA-based catalytic mechanism in eukaryotic nuclear ribonuclease P (2000), RNA, 6, 554-562.
[Jarrous 2002] Jarrous, N. Human ribonuclease P: subunits, function, and intranuclear localization (2002), RNA, 8, 1-7.
[Zahler 2003] Zahler, N.H.; Christian, E.L.; Harris, M.E. Recognition of the 5' leader of pre-tRNA substrates by the active site of ribonuclease P (2003), RNA, 9, 734-745.
[Kakuta 2005] Kakuta, Y.; Ishimatsu, I.; Numata, T.; Kimura, K.; Yao, M.; Tanaka, I.; Kimura, M. Crystal structure of a ribonuclease P protein Ph1601p from Pyrococcus horikoshii OT3: an archaeal homologue of human nuclear ribonuclease P protein Rpp21 (2005), Biochemistry, 44, 12086-12093.
[Buck 2005] Buck, A.H.; Dalby, A.B.; Poole, A.W.; Kazantsev, A.V.; Pace, N.R. Protein activation of a ribozyme: the role of bacterial RNase P protein (2005), EMBO J., 24, 3360-3368.
[Numata 2004] Numata, T.; Ishimatsu, I.; Kakuta, Y.; Tanaka, I.; Kimura, M. Crystal structure of archaeal ribonuclease P protein Ph1771p from Pyrococcus horikoshii OT3: an archaeal homolog of eukaryotic ribonuclease P protein Rpp29 (2004), RNA, 10, 1423-1432.
[Kachouri 2005] Kachouri, R.; Stribinskis, V.; Zhu, Y.; Ramos, K.S.; Westhof, E.; Li, Y. A surprisingly large RNase P RNA in Candida glabrata (2005), RNA, 11, 1064-1072.
[Lindell 2005] Lindell, M.; Brannvall, M.; Wagner, E.G.; Kirsebom, L.A. Lead(II) cleavage analysis of RNase P RNA in vivo (2005), RNA, 11, 1348-1354.
[Tsai 2006] Tsai, H.Y.; Pulukkunat, D.K.; Woznick, W.K.; Gopalan, V. Functional reconstitution and characterization of Pyrococcus furiosus RNase P (2006), Proc. Natl. Acad. Sci. USA, 103, 16147-16152.
[Xiao 2006] Xiao, S.; Hsieh, J.; Nugent, R.L.; Coughlin, D.J.; Fierke, C.A.; Engelke, D.R. Functional characterization of the conserved amino acids in Pop1p, the largest common protein subunit of yeast RNases P and MRP (2006), RNA, 12, 1023-1037.
[Perederina 2007] Perederina, A.; Esakova, O.; Koc, H.; Schmitt, M.E.; Krasilnikov, A.S. Specific binding of a Pop6/Pop7 heterodimer to the P3 stem of the yeast RNase MRP and RNase P RNAs (2007), RNA, 13, 1648-1655.
[Niranjanakumari 2007] Niranjanakumari, S.; Day-Storms, J.J.; Ahmed, M.; Hsieh, J.; Zahler, N.H.; Venters, R.A.; Fierke, C.A. Probing the architecture of the B. subtilis RNase P holoenzyme active site by cross-linking and affinity cleavage (2007), RNA, 13, 521-535.
[Honda 2008] Honda, T.; Kakuta, Y.; Kimura, K.; Saho, J.; Kimura, M. Structure of an archaeal homolog of the human protein complex Rpp21-Rpp29 that is a key core component for the assembly of active ribonuclease P (2008), J. Mol. Biol., 384, 652-662.
[Coughlin 2008] Coughlin, D.J.; Pleiss, J.A.; Walker, S.C.; Whitworth, G.B.; Engelke, D.R. Genome-wide search for yeast RNase P substrates reveals role in maturation of intron-encoded box C/D small nucleolar RNAs (2008), Proc. Natl. Acad. Sci. USA, 105, 12218-12223.
[Koutmou 2010a] Koutmou, K.S.; Zahler, N.H.; Kurz, J.C.; Campbell, F.E.; Harris, M.E.; Fierke, C.A. Protein-precursor tRNA contact leads to sequence-specific recognition of 5 leaders by bacterial ribonuclease P (2010), J. Mol. Biol., 396, 195-208.
[Bai 2010] Bai, Y.; Li, H.; Vu, G.P.; Gong, H.; Umamoto, S.; Zhou, T.; Lu, S.; Liu, F. Salmonella-mediated delivery of RNase P-based ribozymes for inhibition of viral gene expression and replication in human cells (2010), Proc. Natl. Acad. Sci. USA, 107, 7269-7274.
[Hsieh 2010] Hsieh, J.; Koutmou, K.S.; Rueda, D.; Koutmos, M.; Walter, N.G.; Fierke, C.A. A divalent cation stabilizes the active conformation of the B. subtilis RNase P x pre-tRNA complex: a role for an inner-sphere metal ion in RNase P (2010), J. Mol. Biol., 400, 38-51.
[Sinapah 2011] Sinapah, S.; Wu, S.; Chen, Y.; Pettersson, B.M.; Gopalan, V.; Kirsebom, L.A. Cleavage of model substrates by archaeal RNase P: role of protein cofactors in cleavage-site selection (2011), Nucleic Acids Res., 39, 1105-1116.
[Kazantsev 2011] Kazantsev, A.V.; Rambo, R.P.; Karimpour, S.; Santalucia, J.; Tainer, J.A.; Pace, N.R. Solution structure of RNase P RNA (2011), RNA, 17, 1159-1171.
[Koutmou 2011] Koutmou, K.S.; Day-Storms, J.J.; Fierke, C.A. The RNR motif of B. subtilis RNase P protein interacts with both PRNA and pre-tRNA to stabilize an active conformer (2011), RNA, 17, 1225-1235.
[Cho 2010] Cho, I.M.; Lai, L.B.; Susanti, D.; Mukhopadhyay, B.; Gopalan, V. Ribosomal protein L7Ae is a subunit of archaeal RNase P (2010), Proc. Natl. Acad. Sci. USA, 107, 14573-14578.
[Goessringer 2012] Goessringer, M.; Helmecke, D.; Hartmann, R.K. Characterization of RNase P RNA activity (2012), Methods Mol. Biol., 848, 61-72.
[Gobert 2013] Gobert, A.; Pinker, F.; Fuchsbauer, O.; Gutmann, B.; Boutin, R.; Roblin, P.; Sauter, C.; Giege, P. Structural insights into protein-only RNase P complexed with tRNA (2013), Nat. Commun., 4, 1353-1360.
[Reiter 2012] Reiter, N.J.; Osterman, A.K.; Mondragon, A. The bacterial ribonuclease P holoenzyme requires specific, conserved residues for efficient catalysis and substrate positioning (2012), Nucleic Acids Res., 40, 10384-10393.
[Lai 2014] Lai, S.M.; Lai, L.B.; Foster, M.P.; Gopalan, V. The L7Ae protein binds to two kink-turns in the Pyrococcus furiosus RNase P RNA (2014), Nucleic Acids Res., 42, 13328-13338.
[Khanova 2012] Khanova, E.; Esakova, O.; Perederina, A.; Berezin, I.; Krasilnikov, A.S. Structural organizations of yeast RNase P and RNase MRP holoenzymes as revealed by UV-crosslinking studies of RNA-protein interactions (2012), RNA, 18, 720-728.
[Gao 2017] Gao, X.; Oshima, K.; Ueda, T.; Nakashima, T.; Kimura, M. A three-dimensional model of RNase P in the hyperthermophilic archaeon Pyrococcus horikoshii OT3 (2017), Biochem. Biophys. Res. Commun., 493, 1063-1068 .
[Singh 2016] Singh, A.; Ramteke, A.K.; Afroz, T.; Batra, J.K. Insight into the role of histidine in RNR motif of protein component of RNase P of M. tuberculosis in catalysis (2016), IUBMB Life, 68, 178-189 .
[Howard 2015] Howard, M.J.; Klemm, B.P.; Fierke, C.A. Mechanistic Studies Reveal Similar Catalytic Strategies for Phosphodiester Bond Hydrolysis by Protein-only and RNA-dependent Ribonuclease P (2015), J. Biol. Chem., 290, 13454-13464 .
[Nickel 2017] Nickel, A.I.; Waeber, N.B.; Goessringer, M.; Lechner, M.; Linne, U.; Toth, U.; Rossmanith, W.; Hartmann, R.K. Minimal and RNA-free RNase P in Aquifex aeolicus (2017), Proc. Natl. Acad. Sci. USA, 114, 11121-11126 .